Phytoene biosynthesis: steps and enzymes across species

Class: Carotenoid biosynthesis. Curated in 42 organisms.

Members:
- Phytoene synthase (EC 2.5.1.-), 8 proteins
- 15-cis-phytoene synthase (EC 2.5.1.32), 5 proteins: 2 (2E,6E,10E)-geranylgeranyl diphosphate = 15-cis-phytoene + 2 diphosphate; 2 (2E,6E,10E)-geranylgeranyl diphosphate = (1R,2R,3R)-prephytoene diphosphate + diphosphate; (1R,2R,3R)-prephytoene diphosphate = 15-cis-phytoene + diphosphate

Sub-pathway: all-trans-phytoene from geranylgeranyl diphosphate
Step 1 of 1:
- Bifunctional lycopene cyclase/phytoene synthase (EC 5.5.1.19, 2.5.1.32), 19 proteins: all-trans-lycopene = gamma-carotene; gamma-carotene = all-trans-beta-carotene; 2 (2E,6E,10E)-geranylgeranyl diphosphate = 15-cis-phytoene + 2 diphosphate; 2 (2E,6E,10E)-geranylgeranyl diphosphate = (1R,2R,3R)-prephytoene diphosphate + diphosphate; (1R,2R,3R)-prephytoene diphosphate = 15-cis-phytoene + diphosphate
- Phytoene synthase, chloroplastic (EC 2.5.1.32), 4 proteins: 2 (2E,6E,10E)-geranylgeranyl diphosphate = 15-cis-phytoene + 2 diphosphate; 2 (2E,6E,10E)-geranylgeranyl diphosphate = (1R,2R,3R)-prephytoene diphosphate + diphosphate; (1R,2R,3R)-prephytoene diphosphate = 15-cis-phytoene + diphosphate
- Phytoene synthase 1, chloroplastic (EC 2.5.1.32), 3 proteins: 2 (2E,6E,10E)-geranylgeranyl diphosphate = 15-cis-phytoene + 2 diphosphate; 2 (2E,6E,10E)-geranylgeranyl diphosphate = (1R,2R,3R)-prephytoene diphosphate + diphosphate; (1R,2R,3R)-prephytoene diphosphate = 15-cis-phytoene + diphosphate
- Bifunctional protein CrtB/UppS (EC 2.5.1.32, 2.5.1.-), 1 protein: 2 (2E,6E,10E)-geranylgeranyl diphosphate = 15-cis-phytoene + 2 diphosphate; 2 (2E,6E,10E)-geranylgeranyl diphosphate = (1R,2R,3R)-prephytoene diphosphate + diphosphate; (1R,2R,3R)-prephytoene diphosphate = 15-cis-phytoene + diphosphate
- Phytoene synthase (EC 2.5.1.32), 1 protein: 2 (2E,6E,10E)-geranylgeranyl diphosphate = 15-cis-phytoene + 2 diphosphate; 2 (2E,6E,10E)-geranylgeranyl diphosphate = (1R,2R,3R)-prephytoene diphosphate + diphosphate; (1R,2R,3R)-prephytoene diphosphate = 15-cis-phytoene + diphosphate
- Phytoene synthase 2, chloroplastic (EC 2.5.1.32), 1 protein: 2 (2E,6E,10E)-geranylgeranyl diphosphate = 15-cis-phytoene + 2 diphosphate; 2 (2E,6E,10E)-geranylgeranyl diphosphate = (1R,2R,3R)-prephytoene diphosphate + diphosphate; (1R,2R,3R)-prephytoene diphosphate = 15-cis-phytoene + diphosphate
- Bifunctional 15-cis-phytoene synthase, chromoplastic (EC 2.5.1.32), 1 protein: 2 (2E,6E,10E)-geranylgeranyl diphosphate = 15-cis-phytoene + 2 diphosphate; 2 (2E,6E,10E)-geranylgeranyl diphosphate = (1R,2R,3R)-prephytoene diphosphate + diphosphate; (1R,2R,3R)-prephytoene diphosphate = 15-cis-phytoene + diphosphate
